A lipid-related gene of Arabidopsis thaliana (LIPID MAPS Proteome Database).

EC Number: 2.5.1.74
Summary: Encodes a protein similar to 1,4-dihydroxy-2-naphthoic acid phytyltransferase involved in phylloquinone and plastoquinone biosynthesis. Mutants are pale green and heterotrophic with defects in photosynthetic electron transport.
Catalytic Activity: An all-trans-polyprenyl diphosphate + 1,4- dihydroxy-2-naphthoate = a demethylmenaquinol + diphosphate + CO(2). {ECO:0000269 PubMed:15686525}.
Disruption Phenotype: Slower growth and dwarfism. Albino phenotype in aging leaves. Decreased number of chloroplasts, but normal lamellar structure retained. Absence of phylloquinone and 97% decrease in the content of plastoquinone.
Function: Involved in the synthesis of phylloquinone (vitamin K1). Catalyzes the transfer of a prenyl chain to 1,4-dihydroxy-2- naphthoate (DHNA). {ECO:0000269 PubMed:15686525}.
Similarity: Belongs to the MenA family. {ECO:0000305}.
Subcellular Location: Plastid, chloroplast membrane {ECO:0000269 PubMed:15686525}; Multi-pass membrane protein {ECO:0000269 PubMed:15686525}.
KEGG pathways: Biosynthesis of secondary metabolites; Metabolic pathways; Ubiquinone and other terpenoid-quinone biosynthesis
GO function: 1,4-dihydroxy-2-naphthoate octaprenyltransferase activity (ISS)
GO process: photosynthetic electron transport in photosystem II (IMP); phylloquinone biosynthetic process (IMP); plastoquinone biosynthetic process (IMP)
GO component: chloroplast (IDA); integral component of membrane (IEA)
Domains: 1,4-dihydroxy-2-naphthoate phytyltransferase; UbiA prenyltransferase family

Name of this entry: ABC4, 1,4-dihydroxy-2-naphthoate polyprenyltransferase (Arabidopsis thaliana).